Organism: Photorhabdus laumondii subsp. laumondii (strain DSM 15139 / CIP 105565 / TT01) (Photorhabdus luminescens subsp. laumondii)

Sub-pathway: GMP from XMP (L-Gln route)
Step 1 of 1: GMP synthase [glutamine-hydrolyzing], gene guaA (plu2712), UniProt Q7N3K4, EC 6.3.5.2
  XMP + L-glutamine + ATP + H2O = GMP + L-glutamate + AMP + diphosphate + 2 H(+) [RHEA:11680]
  Evidence for the pathway: by sequence model

Pathway: GMP biosynthesis (purine metabolism) in Photorhabdus laumondii subsp. laumondii (strain DSM 15139 / CIP 105565 / TT01) (Photorhabdus luminescens subsp. laumondii).
